NorR regulon
Burkholderia xenovorans LB400, RegPrecise 3

Biological process: Nitrosative stress response
Effector: Nitric oxide
Regulator family: Fis
Regulator locus tag: Bxe_B2332
Regulog: NorR - Burkholderia
Regulator type: Transcription factor
Regulation mode: activator (repressor)
Size: 1 genes in 1 operons
Method: comparative genomics reconstruction; positions are relative to the first gene's start codon

Regulated operons:
Operon hmp
  Site: CGCAGTCAGATTGACTCCG at -167 (score 4.9)
  hmp (Bxe_B2333): Flavohemoprotein (Hemoglobin-like protein) (Flavohemoglobin) (Nitric oxide dioxygenase) (EC 1.14.12.17)
